Reaction: kanosamine (MNXM1370350) = UDP-alpha-D-kanosamine (MNXM5979)
Not balanced or not checked.
Compounds:
- kanosamine (MNXM1370350; chebi:72732), C6H14NO5, charge 1, SMILES [NH3+][C@H]1[C@H](O)[C@@H](CO)OC(O)[C@@H]1O
- UDP-alpha-D-kanosamine (MNXM5979; chebi:71964), C15H24N3O16P2, charge -1, SMILES [NH3+][C@@H]1[C@@H](O)[C@@H](OP(=O)([O-])OP(=O)([O-])OC[C@H]2O[C@@H](N3C=CC(=O)NC3=O)[C@H](O)[C@@H]2O)O[C@H](CO)[C@H]1O

The same reaction in each source database:
- KEGG: UDP-kanosamine <=> Kanosamine
- ModelSEED: UDP-kanosamine = Kanosamine

Names: R06587

Source identifiers: KEGG R06587, ModelSEED rxn04440
MetaNetX MNXR110373
